# Glutamate [NMDA] receptor subunit epsilon-3 (gene GRIN2C, UniProt Q14957, HMDBP01643, locus 17q25); also called N-methyl D-aspartate receptor subtype 2C, NMDAR2C, NR2C

Organism: Homo sapiens
Location: Cell membrane; Multi-pass membrane protein; Multi-pass membrane protein; Cell junction; synapse; postsynaptic cell membrane
General function: Involved in ionotropic glutamate receptor activity
Specific function: NMDA receptor subtype of glutamate-gated ion channels with high calcium permeability and voltage-dependent sensitivity to magnesium. Mediated by glycine
Domains: ANF_receptor (PF01094), Lig_chan (PF00060), SBP_bac_3 (PF00497), NMDAR2_C (PF10565)

## Associated metabolites
Calcium; Magnesium; Loperamide; L-Glutamic acid (PMID 17139284, 17016423, 7905294, 10455281, 9417820); Glycine (PMID 17139284, 17016423, 8955518, 9073168, 11861317); Meperidine (PMID 10735801)

## Gene Ontology
Component: outer membrane-bounded periplasmic space; periplasmic space; membrane; cell part
Function: ionotropic glutamate receptor activity; glutamate receptor activity; extracellular-glutamate-gated ion channel activity; excitatory extracellular ligand-gated ion channel activity; extracellular ligand-gated ion channel activity; ligand-gated ion channel activity; ion channel activity; ion transmembrane transporter activity; substrate-specific transmembrane transporter activity; transmembrane transporter activity; transmembrane receptor activity; receptor activity; transporter activity; signal transducer activity; molecular transducer activity
Process: ion transport; transport; establishment of localization

## References
PMID 15489334, PMID 16625196, PMID 9037519